fdx1 (ZFIN:ZDB-GENE-071015-2)
GO-CAM causal activity model. Organism: Danio rerio.

Annotated activities:
- fdx1 acts causally upstream of or within negative regulation of epiboly involved in gastrulation with mouth forming second [PMID 26650568]
Other statements:
- fdx1 has no recorded location [GO_REF:0000015]